9-anthraldehyde
Mus musculus, Comparative Toxicogenomics Database, MeSH C073050

Interactions in context:
- [alpha-naphthoflavone results in decreased activity of CYP1A2 protein] which results in decreased reduction of and results in decreased oxidation of 9-anthraldehyde (PMID 21766881)
- CYP2C29 results in increased oxidation of 9-anthraldehyde (PMID 8394082)
- [Phenytoin results in decreased activity of CYP2C29 protein] which results in decreased reduction of and results in decreased oxidation of 9-anthraldehyde (PMID 21766881)
